An enzyme

[Reaction]
- 2 S-adenosyl-L-methionine + dTDP-4-amino-2,3,4,6-tetradeoxy-alpha-D-erythro-hexopyranose = 2 S-adenosyl-L-homocysteine + dTDP-alpha-D-forosamine (overall reaction)
- (1a) S-adenosyl-L-methionine + dTDP-4-amino-2,3,4,6-tetradeoxy-alpha-D-erythro-hexopyranose = S-adenosyl-L-homocysteine + dTDP-4-(methylamino)-2,3,4,6-tetradeoxy-alpha-D-erythro-hexopyranose
- (1b) S-adenosyl-L-methionine + dTDP-4-(methylamino)-2,3,4,6-tetradeoxy-alpha-D-erythro-hexopyranose = S-adenosyl-L-homocysteine + dTDP-alpha-D-forosamine

[Reactions in KEGG]
- dTDP-4-amino-2,3,4,6-tetradeoxy-D-glucose + 2 S-Adenosyl-L-methionine <=> dTDP-D-forosamine + 2 S-Adenosyl-L-homocysteine (R08932)
- S-Adenosyl-L-methionine + dTDP-4-amino-2,3,4,6-tetradeoxy-D-glucose <=> S-Adenosyl-L-homocysteine + dTDP-4-(methylamino)-2,3,4,6-tetradeoxy-D-glucose (R11452)
- S-Adenosyl-L-methionine + dTDP-4-(methylamino)-2,3,4,6-tetradeoxy-D-glucose <=> S-Adenosyl-L-homocysteine + dTDP-D-forosamine (R11453)

[Substrates]
- S-adenosyl-L-methionine; dTDP-4-amino-2,3,4,6-tetradeoxy-alpha-D-erythro-hexopyranose; dTDP-4-(methylamino)-2,3,4,6-tetradeoxy-alpha-D-erythro-hexopyranose

[Products]
- S-adenosyl-L-homocysteine; dTDP-alpha-D-forosamine; dTDP-4-(methylamino)-2,3,4,6-tetradeoxy-alpha-D-erythro-hexopyranose

[Pathways]
- Polyketide sugar unit biosynthesis (map00523)
- Metabolic pathways (map01100)
- Biosynthesis of secondary metabolites (map01110)

The enzyme described above: dTDP-4-amino-2,3,4,6-tetradeoxy-D-glucose N,N-dimethyltransferase
EC 2.1.1.324
Class: Transferases > Transferring one-carbon groups > Methyltransferases
Systematic name: S-adenosyl-L-methionine:dTDP-4-amino-2,3,4,6-tetradeoxy-alpha-D-erythro-hexopyranose N,N-dimethyltransferase
Also called: SpnS; TDP-4-amino-2,3,6-trideoxy-D-glucose N,N-dimethyltransferase

[Comment]
- The enzyme was isolated from the bacterium Saccharopolyspora spinosa, where it is involved in the biosynthesis of spinosyn A, an active ingredient of several commercial insecticides.

[Orthologs]
- dTDP-4-amino-2,3,4,6-tetradeoxy-D-glucose N,N-dimethyltransferase (spnS, K13330)

[History]
- EC 2.1.1.324 created 2016

[References]
- Hong L et al. In vitro characterization of the enzymes involved in TDP-D-forosamine biosynthesis in the spinosyn pathway of Saccharopolyspora spinosa. J Am Chem Soc 130:4954-67 (2008) PMID:18345667
